Curated chemical-gene interactions, Comparative Toxicogenomics Database
Organism: organism not stated

The compound results in decreased activity of protein:
- CYP2B6 (PMID 12598790)

Interactions in context:
- CYP2B6 protein results in increased metabolism of the compound (PMID 16625385)
- CYP3A4 protein results in increased metabolism of the compound (PMID 16625385)

Compound: efavirenz (MeSH C098320)
